Organism: Marinomonas sp. (strain MWYL1)

Member: 3-deoxy-manno-octulosonate cytidylyltransferase, gene kdsB (Mmwyl1_1126), UniProt A6VUC8, EC 2.7.7.38
  3-deoxy-alpha-D-manno-oct-2-ulosonate + CTP = CMP-3-deoxy-beta-D-manno-octulosonate + diphosphate [RHEA:23448]
  Location: Cytoplasm
  Evidence for the pathway: by sequence model

Pathway: lipopolysaccharide biosynthesis (bacterial outer membrane biogenesis) in Marinomonas sp. (strain MWYL1).
